Regulon: Cobalamin regulon
Organism: Paracoccus denitrificans PD1222
Source: RegPrecise 3
Regulator type: RNA regulatory element
Size: 39 genes in 10 operons
Method: comparative genomics reconstruction; positions are relative to the first gene's start codon
Biological process: Cobalamin biosynthesis
Effector: Adenosylcobalamin
Regulator family: RF00174
Regulog: Cobalamin - Rhodobacterales

Regulated operons:
- cbtB-cbtA-Pden_2526-bluB. Element: TAACATATGCGTGTA... at -241 (score 133.6). Genes: cbtB (Pden_2524): Putative cobalt transporter, subunit CbtB; cbtA (Pden_2525): Predicted cobalt transporter CbtA; Pden_2526: hypothetical protein; bluB (Pden_2527): Cobalamin biosynthesis protein BluB @ 5,6-dimethylbenzimidazole synthase, flavin destructase family.
- nrdD-Pden_2988-nrdG. Element: CCCTATATGTAGGCA... at -414 (score 119). Genes: nrdD (Pden_2989): Ribonucleotide reductase of class III (anaerobic), large subunit (EC 1.17.4.2); Pden_2988: hypothetical protein; nrdG (Pden_2987): Ribonucleotide reductase of class III (anaerobic), activating protein (EC 1.97.1.4).
- btuB-btuD-btuF-btuC. Element: CTACACGGTCGGGTG... at -408 (score 127.9). Genes: btuB (Pden_4827): Outer membrane (iron.B12.siderophore.hemin) receptor; btuD (Pden_4828): ABC transporter (iron.B12.siderophore.hemin) , ATP-binding component; btuF (Pden_4829): ABC transporter (iron.B12.siderophore.hemin) , periplasmic substrate-binding component; btuC (Pden_4830): ABC transporter (iron.B12.siderophore.hemin) , permease component.
- Cseg_1811-metE. Element: TTTTACCGTCAGATC... at -326 (score 132.3). Genes: Cseg_1811 (Pden_1354): hypothetical protein; metE (Pden_1355): 5-methyltetrahydropteroyltriglutamate--homocysteine methyltransferase (EC 2.1.1.14).
- nrdH-nrdI-nrdA-nrdB. Element: CTAACTGCAACGGTC... at -284 (score 121.4). Genes: nrdH (Pden_4375): Glutaredoxin-like protein NrdH, required for reduction of Ribonucleotide reductase class Ib; nrdI (Pden_4376): Ribonucleotide reduction protein NrdI; nrdA (Pden_4377): Ribonucleotide reductase of class Ib (aerobic), alpha subunit (EC 1.17.4.1); nrdB (Pden_4378): Ribonucleotide reductase of class Ib (aerobic), beta subunit (EC 1.17.4.1).
- btuF-btuC-btuD-petE. Element: TACCAAGTCGCTGCA... at -322 (score 101.5). Genes: btuF (Pden_2980): ABC transporter (iron.B12.siderophore.hemin) , periplasmic substrate-binding component; btuC (Pden_2981): ABC transporter (iron.B12.siderophore.hemin) , permease component; btuD (Pden_2982): ABC transporter (iron.B12.siderophore.hemin) , ATP-binding component; petE (Pden_2983): Pseudoazurin precursor.
- btuF-btuC-btuD-petE. Element: GCGCTATGGCGGAGT... at -293 (score 104.1). Genes: btuF (Pden_1362): ABC transporter (iron.B12.siderophore.hemin) , periplasmic substrate-binding component; btuC (Pden_1361): ABC transporter (iron.B12.siderophore.hemin) , permease component; btuD (Pden_1360): ABC transporter (iron.B12.siderophore.hemin) , ATP-binding component; petE (Pden_1359): Pseudoazurin precursor.
- btuB-btuF-btuC-btuD. Element: CAATGCGGGGCCGCT... at -349 (score 101.9). Genes: btuB (Pden_4382): Outer membrane vitamin B12 receptor BtuB; btuF (Pden_4383): Vitamin B12 ABC transporter, B12-binding component BtuF; btuC (Pden_4384): Vitamin B12 ABC transporter, permease component BtuC; btuD (Pden_4385): Vitamin B12 ABC transporter, ATPase component BtuD.
- btuB-btuF-COG3313. Element: GCCATGAGGGCCGAG... at -347 (score 131.2). Genes: btuB (Pden_1368): Outer membrane vitamin B12 receptor BtuB; btuF (Pden_1367): Vitamin B12 ABC transporter, B12-binding component BtuF; COG3313 (Pden_1366): COG3313: Predicted Fe-S protein.
- cfrX-cobW-cobN-cobG-cbiC-cbiL-cbiH. Element: CACAGACATGGGGCG... at -277 (score 85.2). Genes: cfrX (Pden_2530): Predicted metal-binding protein; cobW (Pden_2531): CobW GTPase involved in cobalt insertion for B12 biosynthesis; cobN (Pden_2532): CobN component of cobalt chelatase involved in B12 biosynthesis; cobG (Pden_2533): Cobalamin biosynthesis protein CobG; cbiC (Pden_2534): Cobalt-precorrin-8x methylmutase (EC 5.4.1.2); cbiL (Pden_2535): Cobalt-precorrin-2 C20-methyltransferase (EC 2.1.1.130); cbiH (Pden_2536): Cobalt-precorrin-3b C17-methyltransferase.
